ESPL1-CDC2 complex

Organism: Homo sapiens

Subunits:
Cell division protein kinase 1 (CDK1, UniProt P06493), EC 2.7.11.22; 2.7.11.23. Plays a key role in the control of the eukaryotic cell cycle. It is required in higher cells for entry into S-phase and mitosis. p34 is a component of the kinase complex that phosphorylates the repetitive C-terminus of RNA polymerase II
Separin (ESPL1, UniProt Q14674), EC 3.4.22.49. Caspase-like protease, which plays a central role in the chromosome segregation by cleaving the SCC1/RAD21 subunit of the cohesin complex at the onset of anaphase. During most of the cell cycle, it is inactivated by different mechanisms.